Mir295 (MGI:MGI:3711328)
GO-CAM causal activity model. Organism: Mus musculus.

Annotated activities:
- Mir295 acts causally upstream of or within cellular response to leukemia inhibitory factor [PMID 20439489]
- Mir295 acts causally upstream of or within negative regulation of apoptotic process [PMID 21573140]
- Mir295 acts causally upstream of or within regulation of gene expression [PMID 21573140]